A mathematical model

Compartments: ER; Cytoplasm; Extracellular; Nucleus; Plasmalemma; Nuclear membrane; ER_Membrane

Species
- Mg_ATP_Cytoplasm [Cytoplasm]: initial 3636
- ATP_Nucleus [Nucleus]: initial 364
- Ca_buffer_Nucleus [Nucleus]: initial 15.5969
- Ca_ATP_Nucleus [Nucleus]: initial 0.235
- Mg_ATP_Nucleus [Nucleus]: initial 3636
- Mg_Nucleus [Nucleus]: initial 1000
- Ca_dye_Nucleus [Nucleus]: initial 2.88
- Dye_Nucleus [Nucleus]: initial 34.92
- Buffer_Nucleus [Nucleus]: initial 19.1031
- Ca_ATP_Cytoplasm [Cytoplasm]: initial 0.235
- ATP_Cytoplasm [Cytoplasm]: initial 364
- Mg_Cytoplasm [Cytoplasm]: initial 1000
- Ca_buffer_Cytoplasm [Cytoplasm]: initial 15.5969
- Ca_Extracellular [Extracellular]: initial 1000
- Ca_dye_Cytoplasm [Cytoplasm]: initial 2.88
- Ca_Nucleus [Nucleus]: initial 0.129
- Dye_Cytoplasm [Cytoplasm]: initial 34.92
- Buffer_Cytoplasm [Cytoplasm]: initial 19.1031
- Ca_Cytoplasm [Cytoplasm]: initial 0.129

Reactions
1. Ca:ATP1: ATP_Nucleus [Nucleus] + Ca_Nucleus [Nucleus] <=> Ca_ATP_Nucleus [Nucleus]
   rate = (((Kf * ATP_Nucleus) * Ca_Nucleus) - (Kr * Ca_ATP_Nucleus))
   with Kf = 150 s-1.uM-1, Kr = 30000 s-1
   in Nucleus
2. Ca:dye: Dye_Cytoplasm [Cytoplasm] + Ca_Cytoplasm [Cytoplasm] <=> Ca_dye_Cytoplasm [Cytoplasm]
   rate = (((Kf_Ca_dye * Dye_Cytoplasm) * Ca_Cytoplasm) - (Kr_Ca_dye * Ca_dye_Cytoplasm))
   with Kf_Ca_dye = 600 s-1.uM-1, Kr_Ca_dye = 940.2 s-1
   in Cytoplasm
3. Ca:ATP: Ca_Cytoplasm [Cytoplasm] + ATP_Cytoplasm [Cytoplasm] <=> Ca_ATP_Cytoplasm [Cytoplasm]
   rate = (((Kf * Ca_Cytoplasm) * ATP_Cytoplasm) - (Kr * Ca_ATP_Cytoplasm))
   with Kf = 150 s-1.uM-1, Kr = 30000 s-1
   in Cytoplasm
4. Ca:buffer (N): Ca_Nucleus [Nucleus] + Buffer_Nucleus [Nucleus] <=> Ca_buffer_Nucleus [Nucleus]
   rate = (((Kf_Ca_buffer_N * Ca_Nucleus) * Buffer_Nucleus) - (Kr_Ca_buffer_N * Ca_buffer_Nucleus))
   with Kf_Ca_buffer_N = 23.7 s-1.uM-1, Kr_Ca_buffer_N = 3.7446 s-1
   in Nucleus
5. Mg:ATP: ATP_Cytoplasm [Cytoplasm] + Mg_Cytoplasm [Cytoplasm] <=> Mg_ATP_Cytoplasm [Cytoplasm]
   rate = (((Kf * ATP_Cytoplasm) * Mg_Cytoplasm) - (Kr * Mg_ATP_Cytoplasm))
   with Kf = 1.5 s-1.uM-1, Kr = 150 s-1
   in Cytoplasm
6. Ca:dye (N): Ca_Nucleus [Nucleus] + Dye_Nucleus [Nucleus] <=> Ca_dye_Nucleus [Nucleus]
   rate = (((Kf_Ca_dye_N * Ca_Nucleus) * Dye_Nucleus) - (Kr_Ca_dye_N * Ca_dye_Nucleus))
   with Kf_Ca_dye_N = 600 s-1.uM-1, Kr_Ca_dye_N = 940.2 s-1
   in Nucleus
7. Ca:buffer: Buffer_Cytoplasm [Cytoplasm] + Ca_Cytoplasm [Cytoplasm] <=> Ca_buffer_Cytoplasm [Cytoplasm]
   rate = (((Kf_Ca_buffer * Buffer_Cytoplasm) * Ca_Cytoplasm) - (Kr_Ca_buffer * Ca_buffer_Cytoplasm))
   with Kf_Ca_buffer = 23.7 s-1.uM-1, Kr_Ca_buffer = 3.7446 s-1
   in Cytoplasm
8. Mg:ATP1: Mg_Nucleus [Nucleus] + ATP_Nucleus [Nucleus] <=> Mg_ATP_Nucleus [Nucleus]
   rate = (((Kf * Mg_Nucleus) * ATP_Nucleus) - (Kr * Mg_ATP_Nucleus))
   with Kf = 1.5 s-1.uM-1, Kr = 150 s-1
   in Nucleus
9. Ca:buffer flux: Ca_buffer_Cytoplasm [Cytoplasm] <=> Ca_buffer_Nucleus [Nucleus]
   rate = (Pcabuffer * (Ca_buffer_Cytoplasm - Ca_buffer_Nucleus))
   with Pcabuffer = 80 um.s-1
   in Nuclear membrane
10. Leak current: Ca_Extracellular [Extracellular] <=> Ca_Cytoplasm [Cytoplasm]
   rate = (Vmax * (Ca_rest ^ n) / ((Ca_rest ^ n) + (K ^ n)))
   with Ca_rest = 0.128969 1, Vmax = 34 uM.um.s-1, K = 0.06 1, n = 2.7 1
   in Plasmalemma
11. Buffer_flux: Buffer_Cytoplasm [Cytoplasm] <=> Buffer_Nucleus [Nucleus]
   rate = (Pbuffer * (Buffer_Cytoplasm - Buffer_Nucleus))
   with Pbuffer = 80 um.s-1
   in Nuclear membrane
12. Ca:Dye flux: Ca_dye_Cytoplasm [Cytoplasm] <=> Ca_dye_Nucleus [Nucleus]
   rate = (Pcadye * (Ca_dye_Cytoplasm - Ca_dye_Nucleus))
   with Pcadye = 28.8 um.s-1
   in Nuclear membrane
13. Ca_pump: Ca_Extracellular [Extracellular] <=> Ca_Cytoplasm [Cytoplasm]
   rate = (Vmax * (Ca_Cytoplasm ^ n) / ((Ca_Cytoplasm ^ n) + (K ^ n)))
   with Vmax = -34, K = 0.06, n = 2.7
   in Plasmalemma
14. Ca_flux: Ca_Cytoplasm [Cytoplasm] <=> Ca_Nucleus [Nucleus]
   rate = (Pcalcium * (Ca_Cytoplasm - Ca_Nucleus))
   with Pcalcium = 186.4 um.s-1
   in Nuclear membrane
15. Mg:ATP flux: Mg_ATP_Cytoplasm [Cytoplasm] <=> Mg_ATP_Nucleus [Nucleus]
   rate = (PMg_ATP * (Mg_ATP_Cytoplasm - Mg_ATP_Nucleus))
   with PMg_ATP = 112 um.s-1
   in Nuclear membrane
16. Dye_flux: Dye_Cytoplasm [Cytoplasm] <=> Dye_Nucleus [Nucleus]
   rate = (Pdye * (Dye_Cytoplasm - Dye_Nucleus))
   with Pdye = 28.8 um.s-1
   in Nuclear membrane
17. Ca_channel: Ca_Extracellular [Extracellular] <=> Ca_Cytoplasm [Cytoplasm]
   rate = ((I / (carrierValence * _F_)) * unitFactor)
   with carrierValence = 2 1, unitFactor = (1.0E9 / 1.0) uM.um3.C.s-1.pA-1.mol-1, k_off_tail = 800 s-1, A = 0.097 pA.um-2, offset = 0 pA.um-2, A_tail = 0.64 pA.um-2, T_off = 26 s-1, offset_tail = 0 pA.um-2, T_on = 400 s-1
   in Plasmalemma
18. Ca:ATP flux: Ca_ATP_Cytoplasm [Cytoplasm] <=> Ca_ATP_Nucleus [Nucleus]
   rate = (PCa_ATP * (Ca_ATP_Cytoplasm - Ca_ATP_Nucleus))
   with PCa_ATP = 112 um.s-1
   in Nuclear membrane
19. ATP flux: ATP_Cytoplasm [Cytoplasm] <=> ATP_Nucleus [Nucleus]
   rate = (PATP * (ATP_Cytoplasm - ATP_Nucleus))
   with PATP = 112 um.s-1
   in Nuclear membrane

This is 221204_SCAB100B (Virtual Cell model, repository virtualcell/vcdb).



Cell 221204 C1 T1, cell 3 of paper. Calbindin buffer with Diffusion constant = 100 and 1.2% of nuclear envelope available for diffusion. Typically model from 0.5 to 1.5 seconds, timestep 0.00025 sec, keeping every second point.